COL4A3: pathway-derived functional interactions
Reactome functional interaction network. Organism: Homo sapiens.

COL4A3 acts on [activation] F12.
COL4A3 acts on [catalysis, same complex] FYN.
COL4A3 acts on and is acted on by [activation, catalysis, same complex, shared input] PTK2.
COL4A3 is acted on by [catalysis, same complex, shared input] PTK2B.
COL4A3 is acted on by [catalysis] CRTAP, P3H1, PPIB.
COL4A3 is functionally linked, without direction, to [same complex, shared input] ACTB, ACTBL2, ACTG1, ACTN1, ACTN2, ACTN4, CAV1, CD47, COL4A1, COL4A2, COL4A4, COL4A5, COL4A6, DMBT1, FLNA, FLNB, IBSP, ITGA1, ITGA10, ITGA11, ITGA2, ITGA2B, ITGA3, ITGA4, ITGA5, ITGA6, ITGA7, ITGA8, ITGA9, ITGAD, ITGAE, ITGAL, ITGAM, ITGAV, ITGAX, ITGB1, ITGB2, ITGB3, ITGB4, ITGB5, ITGB6, ITGB7, ITGB8, ITGBL1, NCAM1, PDGFA, PDGFB, PDNP1, SERPINH1, VCL.
COL4A3 is functionally linked, without direction, to [same complex] FN1, LAMA1, LAMA2, LAMA3, LAMA4, LAMA5, LAMB1, LAMB2, LAMB3, LAMB4, LAMC1, LAMC2, LAMC3, NTN4.
COL4A3 is functionally linked, without direction, to [shared input] LIMS1, PARVA, PARVB.